MNXR185665: reaction in the MetaNetX namespace

Reaction: formaldehyde + CO2 + H(+) + succinate + DNA-Cytosines = 2-oxoglutarate + O2 + an N3-methylcytosine in DNA
Mass and charge balanced.

The same reaction in each source database:
- ModelSEED rxn44331: O2 + 2-Oxoglutarate + an-Nsup3sup-methylcytosine-in-DNA = CO2 + Succinate + Formaldehyde + H+ + DNA-Cytosines
